Pathway: propanoate degradation
Organism: Vibrio cholerae serotype O1 (strain ATCC 39315 / El Tor Inaba N16961)

Class: Organic acid metabolism

Member: 2-methylisocitrate lyase, gene prpB (VC_1336), UniProt Q9KSC2, EC 4.1.3.30
  (2S,3R)-3-hydroxybutane-1,2,3-tricarboxylate = pyruvate + succinate [RHEA:16809]
  Cofactors: Mg(2+)
  Evidence for the pathway: by sequence model
